A pathway curated in 15 organisms.

Members:
- 7-dehydrocholesterol reductase (EC 1.3.1.21), 7 proteins: cholesterol + NADP(+) = 7-dehydrocholesterol + NADPH + H(+); 7-dehydrodesmosterol + NADPH + H(+) = desmosterol + NADP(+)
- Diphosphomevalonate decarboxylase (EC 4.1.1.33), 6 proteins: (R)-5-diphosphomevalonate + ATP = isopentenyl diphosphate + ADP + CO2 + phosphate
- Methylsterol monooxygenase 1 (EC 1.14.18.9), 6 proteins: 4,4-dimethyl-5alpha-cholest-7-en-3beta-ol + 6 Fe(II)-[cytochrome b5] + 3 O2 + 5 H(+) = 4alpha-carboxy-4beta-methyl-5alpha-cholest-7-ene-3beta-ol + 6 Fe(III)-[cytochrome b5] + 4 H2O; 4,4-dimethyl-5alpha-cholesta-8,24-dien-3beta-ol + 6 Fe(II)-[cytochrome b5] + 3 O2 + 5 H(+) = 4beta-methylzymosterol-4alpha-carboxylate + 6 Fe(III)-[cytochrome b5] + 4 H2O; 4alpha-methylzymosterol + 6 Fe(II)-[cytochrome b5] + 3 O2 + 5 H(+) = 4alpha-carboxyzymosterol + 6 Fe(III)-[cytochrome b5] + 4 H2O; 4alpha-methyl-5alpha-cholest-7-en-3beta-ol + 6 Fe(II)-[cytochrome b5] + 3 O2 + 5 H(+) = 4alpha-carboxy-5alpha-cholest-7-en-3beta-ol + 6 Fe(III)-[cytochrome b5] + 4 H2O; 4,4-dimethyl-5alpha-cholest-8-en-3beta-ol + 6 Fe(II)-[cytochrome b5] + 3 O2 + 5 H(+) = 4alpha-carboxy-4beta-methyl-5alpha-cholest-8-en-3beta-ol + 6 Fe(III)-[cytochrome b5] + 4 H2O; 4alpha-methyl-5alpha-cholest-8-en-3beta-ol + 6 Fe(II)-[cytochrome b5] + 3 O2 + 5 H(+) = 4alpha-carboxy-5alpha-cholest-8-ene-3beta-ol + 6 Fe(III)-[cytochrome b5] + 4 H2O
- Delta(14)-sterol reductase LBR (EC 1.3.1.70), 5 proteins: 5alpha-cholest-8,14-dien-3beta-ol + NADPH + H(+) = 5alpha-cholest-8-en-3beta-ol + NADP(+); 4,4-dimethyl-5alpha-cholesta-8,24-dien-3beta-ol + NADP(+) = 4,4-dimethyl-5alpha-cholesta-8,14,24-trien-3beta-ol + NADPH + H(+); 4,4-dimethyl-8,14-cholestadien-3beta-ol + NADPH + H(+) = 4,4-dimethyl-5alpha-cholest-8-en-3beta-ol + NADP(+)
- 3-beta-hydroxysteroid-Delta(8),Delta(7)-isomerase (EC 5.3.3.5, 3.3.2.11), 4 proteins: lathosterol = 5alpha-cholest-8-en-3beta-ol; zymosterol = 5alpha-cholesta-7,24-dien-3beta-ol; 5,6alpha-epoxy-5alpha-cholestan-3beta-ol + H2O = 5alpha-cholestane-3beta,5,6beta-triol; 5,6beta-epoxy-5beta-cholestan-3beta-ol + H2O = 5alpha-cholestane-3beta,5,6beta-triol
- Delta(24)-sterol reductase (EC 1.3.1.72), 4 proteins: cholesterol + NADP(+) = desmosterol + NADPH + H(+); lanosterol + NADPH + H(+) = 24,25-dihydrolanosterol + NADP(+); 5alpha-cholest-8-en-3beta-ol + NADP(+) = zymosterol + NADPH + H(+)
- Lathosterol oxidase (EC 1.14.19.20), 3 proteins: a Delta(7)-sterol + 2 Fe(II)-[cytochrome b5] + O2 + 2 H(+) = a Delta(5),Delta(7)-sterol + 2 Fe(III)-[cytochrome b5] + 2 H2O; lathosterol + 2 Fe(II)-[cytochrome b5] + O2 + 2 H(+) = 7-dehydrocholesterol + 2 Fe(III)-[cytochrome b5] + 2 H2O; 5alpha-cholesta-7,24-dien-3beta-ol + 2 Fe(II)-[cytochrome b5] + O2 + 2 H(+) = 7-dehydrodesmosterol + 2 Fe(III)-[cytochrome b5] + 2 H2O
- Delta(14)-sterol reductase TM7SF2 (EC 1.3.1.70), 3 proteins: 4,4-dimethyl-5alpha-cholesta-8,24-dien-3beta-ol + NADP(+) = 4,4-dimethyl-5alpha-cholesta-8,14,24-trien-3beta-ol + NADPH + H(+); 5alpha-cholest-8,14-dien-3beta-ol + NADPH + H(+) = 5alpha-cholest-8-en-3beta-ol + NADP(+); 4,4-dimethyl-8,14-cholestadien-3beta-ol + NADPH + H(+) = 4,4-dimethyl-5alpha-cholest-8-en-3beta-ol + NADP(+)
- Delta(24)-sterol reductase homolog dhcr-24 (EC 1.3.1.72), 1 protein: cholesterol + NADP(+) = desmosterol + NADPH + H(+); lanosterol + NADPH + H(+) = 24,25-dihydrolanosterol + NADP(+); 5alpha-cholest-8-en-3beta-ol + NADP(+) = zymosterol + NADPH + H(+)
- Probable 7-dehydrocholesterol reductase (EC 1.3.1.21), 1 protein: cholesterol + NADP(+) = 7-dehydrocholesterol + NADPH + H(+)
- Probable 3-beta-hydroxysteroid-Delta(8),Delta(7)-isomerase (EC 5.3.3.5), 1 protein: lathosterol = 5alpha-cholest-8-en-3beta-ol; zymosterol = 5alpha-cholesta-7,24-dien-3beta-ol

Pathway: cholesterol biosynthesis (steroid biosynthesis).
